sodium arsenite (part 64 of 66)
Homo sapiens, Comparative Toxicogenomics Database, MeSH C017947

- sodium arsenite results in increased protein O-linked glycosylation, in Hep G2 Cells (PMID 38734222)
- sodium arsenite inhibits the reaction [Hydrogen Peroxide results in increased protein poly-ADP-ribosylation], in Urothelium, Cell Line, Transformed (PMID 23994116)
- protocatechualdehyde inhibits the reaction [sodium arsenite results in decreased pyruvate kinase activity], in Erythrocytes (PMID 29732668)
- sodium arsenite results in decreased pyruvate kinase activity, in Erythrocytes (PMID 29732668)
- sodium arsenite affects pyruvate metabolic process, in Hep G2 Cells (PMID 38734222)
- [sodium arsenite affects pyruvate metabolic process] which results in increased abundance of Pyruvic Acid, in Hep G2 Cells (PMID 38734222)
- 2-tert-butylhydroquinone inhibits the reaction [sodium arsenite results in increased reactive oxygen species biosynthetic process], in Cell Line (PMID 24970285)
- 2-tert-butylhydroquinone inhibits the reaction [sodium arsenite results in increased reactive oxygen species biosynthetic process], in Epithelial Cells, Cell Line (PMID 26878773)
- Ascorbic Acid inhibits the reaction [sodium arsenite results in increased reactive oxygen species biosynthetic process], in U937 Cells (PMID 31647942)
- daphnetin inhibits the reaction [sodium arsenite results in increased reactive oxygen species biosynthetic process], in Lung, Epithelial Cells, Cell Line (PMID 30738023)
- sodium arsenite affects reactive oxygen species biosynthetic process, in MCF-7 Cells (PMID 26148435)
- sodium arsenite results in increased reactive oxygen species biosynthetic process, in Lung, Cell Line, Tumor (PMID 26148435)
- sodium arsenite results in increased reactive oxygen species biosynthetic process, in Cell Line (PMID 24970285)
- sodium arsenite results in increased reactive oxygen species biosynthetic process, in Keratinocytes, Cell Line (PMID 26291278)
- sodium arsenite results in increased reactive oxygen species biosynthetic process, in Hep G2 Cells (PMID 24161444, 28189647)
- sodium arsenite results in increased reactive oxygen species biosynthetic process, in Leukocytes, Mononuclear (PMID 23562784)
- sodium arsenite results in increased reactive oxygen species biosynthetic process, in Epithelial Cells, Cell Line (PMID 26878773)
- sodium arsenite results in increased reactive oxygen species biosynthetic process, in Lung, Epithelial Cells, Cell Line (PMID 30738023)
- sodium arsenite results in increased reactive oxygen species biosynthetic process, in MCF-7 Cells (PMID 30309986)
- sodium arsenite results in increased reactive oxygen species biosynthetic process, in Fibroblasts, Cell Line, Tumor (PMID 30309986)
- sodium arsenite results in increased reactive oxygen species biosynthetic process, in HEK293 Cells (PMID 30309986)
- sodium arsenite results in increased reactive oxygen species biosynthetic process, in Kidney, Epithelial Cells, Cell Line (PMID 30309986)
- sodium arsenite results in increased reactive oxygen species biosynthetic process, in Keratinocytes, Cell Line, Intracellular Space (PMID 30654086)
- sodium arsenite results in increased reactive oxygen species biosynthetic process, in U937 Cells (PMID 31647942)
- [Zinc deficiency results in increased susceptibility to sodium arsenite] which results in increased reactive oxygen species biosynthetic process, in THP-1 Cells (PMID 30635848)
- 2,2'-Dipyridyl inhibits the reaction [sodium arsenite results in increased reactive oxygen species metabolic process], in Urothelium, Cell Line (PMID 24570342)
- 2-aminoethoxydiphenyl borate inhibits the reaction [[[Adenosine Triphosphate co-treated with [sodium arsenite results in increased abundance of arsenite]] affects reactive oxygen species metabolic process] which results in increased abundance of Reactive Oxygen Species], in HeLa Cells, Mitochondria (PMID 34453993)
- 2-aminoethoxydiphenyl borate inhibits the reaction [[[Adenosine Triphosphate co-treated with [sodium arsenite results in increased abundance of arsenite]] affects reactive oxygen species metabolic process] which results in increased abundance of Reactive Oxygen Species], in U937 Cells, Mitochondria (PMID 34453993)
- 2-aminoethoxydiphenyl borate inhibits the reaction [[[sodium arsenite results in increased abundance of arsenite] which affects reactive oxygen species metabolic process] which results in increased abundance of Reactive Oxygen Species], in U937 Cells, Intracellular Space (PMID 34453993)
- 2-aminoethoxydiphenyl borate inhibits the reaction [[[sodium arsenite results in increased abundance of arsenite] which affects reactive oxygen species metabolic process] which results in increased abundance of Reactive Oxygen Species], in U937 Cells, Mitochondria (PMID 34453993)
- 3-(4-methylphenylsulfonyl)-2-propenenitrile inhibits the reaction [[sodium arsenite affects reactive oxygen species metabolic process] which results in increased abundance of Reactive Oxygen Species], in HeLa Cells, Intracellular Space (PMID 35298964)
- Acetylcysteine inhibits the reaction [[sodium arsenite affects reactive oxygen species metabolic process] which results in increased abundance of Reactive Oxygen Species], in Liver, Cell Line, Intracellular Space (PMID 32506763)
- Acetylcysteine inhibits the reaction [[sodium arsenite affects reactive oxygen species metabolic process] which results in increased abundance of Reactive Oxygen Species], in HaCaT Cells, Intracellular Space (PMID 31004932)
- Acetylcysteine inhibits the reaction [[sodium arsenite affects reactive oxygen species metabolic process] which results in increased abundance of Reactive Oxygen Species], in HEK293 Cells (PMID 33360347)
- Acetylcysteine inhibits the reaction [[sodium arsenite affects reactive oxygen species metabolic process] which results in increased abundance of Reactive Oxygen Species], in Lung, Cell Line, Tumor (PMID 34861471)
- Acetylcysteine inhibits the reaction [sodium arsenite results in increased reactive oxygen species metabolic process], in Urothelium, Cell Line (PMID 24570342)
- ACSL4 protein affects the reaction [[sodium arsenite affects reactive oxygen species metabolic process] which results in increased abundance of Reactive Oxygen Species], in Fetus, Hepatocytes, Cell Line (PMID 32593899)
- [Adenosine Triphosphate co-treated with [sodium arsenite results in increased abundance of arsenite]] affects reactive oxygen species metabolic process, in HeLa Cells, Mitochondria (PMID 34453993)
- [Adenosine Triphosphate co-treated with [sodium arsenite results in increased abundance of arsenite]] affects reactive oxygen species metabolic process, in U937 Cells, Mitochondria (PMID 34453993)
- [[Adenosine Triphosphate co-treated with [sodium arsenite results in increased abundance of arsenite]] affects reactive oxygen species metabolic process] which results in increased abundance of Reactive Oxygen Species, in HeLa Cells, Mitochondria (PMID 34453993)
- [[Adenosine Triphosphate co-treated with [sodium arsenite results in increased abundance of arsenite]] affects reactive oxygen species metabolic process] which results in increased abundance of Reactive Oxygen Species, in U937 Cells, Mitochondria (PMID 34453993)
- Buthionine Sulfoximine promotes the reaction [[sodium arsenite affects reactive oxygen species metabolic process] which results in increased abundance of Reactive Oxygen Species], in HeLa Cells, Intracellular Space (PMID 35298964)
- [[Cadmium Chloride results in increased abundance of Cadmium] co-treated with [Mercuric Chloride results in increased abundance of Mercury]] promotes the reaction [[[sodium arsenite results in increased abundance of Arsenic] which affects reactive oxygen species metabolic process] which results in decreased abundance of Reactive Oxygen Species], in Hep G2 Cells, Intracellular Space (PMID 33497711)
- Calcitriol inhibits the reaction [[sodium arsenite results in increased reactive oxygen species metabolic process] which results in increased abundance of Reactive Oxygen Species], in Hepatic Stellate Cells, Cell Line, Transformed, Intracellular Space (PMID 37968493)
- Curcumin inhibits the reaction [[sodium arsenite affects reactive oxygen species metabolic process] which results in increased abundance of Reactive Oxygen Species], in Bronchi, Epithelial Cells, Cell Line, Transformed (PMID 34758851)
- diphenyleneiodonium inhibits the reaction [sodium arsenite results in increased reactive oxygen species metabolic process], in Liver, Cell Line, Transformed (PMID 24188932)
- DUOX1 protein affects the reaction [[[sodium arsenite results in increased abundance of Arsenic] which results in increased reactive oxygen species metabolic process] which results in increased abundance of Reactive Oxygen Species], in Kidney, Cell Line, Transformed (PMID 37879473)
- ferrostatin-1 inhibits the reaction [[sodium arsenite affects reactive oxygen species metabolic process] which results in increased abundance of Reactive Oxygen Species], in Fetus, Hepatocytes, Cell Line (PMID 32593899)
- ferrostatin-1 inhibits the reaction [[[sodium arsenite results in increased abundance of Arsenic] which results in increased reactive oxygen species metabolic process] which results in increased abundance of Reactive Oxygen Species], in Kidney, Cell Line, Transformed (PMID 37879473)
- Folic Acid inhibits the reaction [[sodium arsenite affects reactive oxygen species metabolic process] which results in increased abundance of Reactive Oxygen Species], in HEK293 Cells, Intracellular Space (PMID 26537450)
- Folic Acid inhibits the reaction [[sodium arsenite affects reactive oxygen species metabolic process] which results in increased abundance of Reactive Oxygen Species], in HEK293 Cells (PMID 33360347)
- LCN2 mutant form inhibits the reaction [sodium arsenite results in increased reactive oxygen species metabolic process], in Urothelium, Cell Line (PMID 24570342)
- MIR21 affects the reaction [[sodium arsenite affects reactive oxygen species metabolic process] which results in increased abundance of Reactive Oxygen Species], in HeLa Cells, Intracellular Space (PMID 35298964)
- Mn(III) 5,10,15,20-tetrakis(N-methylpyridinium-2-yl)porphyrin inhibits the reaction [sodium arsenite results in increased reactive oxygen species metabolic process], in Liver, Cell Line, Transformed (PMID 24188932)
- monoisoamyl-2,3-dimercaptosuccinate inhibits the reaction [[sodium arsenite affects reactive oxygen species metabolic process] which results in increased abundance of Reactive Oxygen Species], in Epithelial Cells, Cell Line, Tumor, Intracellular Space (PMID 32474354)
- NFE2L2 protein affects the reaction [Curcumin inhibits the reaction [[sodium arsenite affects reactive oxygen species metabolic process] which results in increased abundance of Reactive Oxygen Species]], in Bronchi, Epithelial Cells, Cell Line, Transformed (PMID 34758851)
- NFE2L2 protein affects the reaction [pterostilbene inhibits the reaction [[sodium arsenite affects reactive oxygen species metabolic process] which results in increased abundance of Reactive Oxygen Species]], in HaCaT Cells, Intracellular Space (PMID 31139082)
- PPP2R1A protein affects the reaction [sodium arsenite results in increased reactive oxygen species metabolic process], in Embryonic Structures, Kidney, Cell Line (PMID 24412756)
- pterostilbene inhibits the reaction [[sodium arsenite affects reactive oxygen species metabolic process] which results in increased abundance of Reactive Oxygen Species], in HaCaT Cells, Intracellular Space (PMID 31139082)
- Rosiglitazone inhibits the reaction [[sodium arsenite affects reactive oxygen species metabolic process] which results in increased abundance of Reactive Oxygen Species], in Fetus, Hepatocytes, Cell Line (PMID 32593899)
- Rotenone inhibits the reaction [sodium arsenite results in increased reactive oxygen species metabolic process], in Liver, Cell Line, Transformed (PMID 24188932)
- Ru 360 inhibits the reaction [[[Adenosine Triphosphate co-treated with [sodium arsenite results in increased abundance of arsenite]] affects reactive oxygen species metabolic process] which results in increased abundance of Reactive Oxygen Species], in HeLa Cells, Mitochondria (PMID 34453993)
- Ru 360 inhibits the reaction [[[Adenosine Triphosphate co-treated with [sodium arsenite results in increased abundance of arsenite]] affects reactive oxygen species metabolic process] which results in increased abundance of Reactive Oxygen Species], in U937 Cells, Mitochondria (PMID 34453993)
- Ru 360 inhibits the reaction [[[sodium arsenite results in increased abundance of arsenite] which affects reactive oxygen species metabolic process] which results in increased abundance of Reactive Oxygen Species], in U937 Cells, Intracellular Space (PMID 34453993)
- Ru 360 inhibits the reaction [[[sodium arsenite results in increased abundance of arsenite] which affects reactive oxygen species metabolic process] which results in increased abundance of Reactive Oxygen Species], in U937 Cells, Mitochondria (PMID 34453993)
- Ryanodine inhibits the reaction [[[sodium arsenite results in increased abundance of arsenite] which affects reactive oxygen species metabolic process] which results in increased abundance of Reactive Oxygen Species], in U937 Cells, Intracellular Space (PMID 34453993)
- Ryanodine inhibits the reaction [[[sodium arsenite results in increased abundance of arsenite] which affects reactive oxygen species metabolic process] which results in increased abundance of Reactive Oxygen Species], in U937 Cells, Mitochondria (PMID 34453993)
- salvianolic acid A inhibits the reaction [[[sodium arsenite results in increased abundance of Arsenic] which results in increased reactive oxygen species metabolic process] which results in increased abundance of Reactive Oxygen Species], in Kidney, Cell Line, Transformed (PMID 37879473)
- SFPQ protein affects the reaction [[sodium arsenite affects reactive oxygen species metabolic process] which results in increased abundance of Reactive Oxygen Species], in Hepatocytes, Cell Line, Intracellular Space (PMID 32066060)
- SHC1 protein affects the reaction [[sodium arsenite affects reactive oxygen species metabolic process] which results in increased abundance of Reactive Oxygen Species], in HEK293 Cells, Intracellular Space (PMID 26537450)
- SHC1 protein promotes the reaction [[sodium arsenite affects reactive oxygen species metabolic process] which results in increased abundance of Reactive Oxygen Species], in HEK293 Cells (PMID 33360347)
- SIRT1 protein inhibits the reaction [[sodium arsenite affects reactive oxygen species metabolic process] which results in increased abundance of Reactive Oxygen Species], in HEK293 Cells (PMID 33360347)
- sodium arsenite affects reactive oxygen species metabolic process, in Ureter, Epithelial Cells, Cell Line (PMID 23591579)
- sodium arsenite affects reactive oxygen species metabolic process, in HEK293 Cells, Intracellular Space (PMID 26537450)
- sodium arsenite affects reactive oxygen species metabolic process, in Liver, Cell Line, Intracellular Space (PMID 32506763)
- sodium arsenite affects reactive oxygen species metabolic process, in HaCaT Cells, Intracellular Space (PMID 31004932, 31139082)
- sodium arsenite affects reactive oxygen species metabolic process, in Hepatocytes, Cell Line, Intracellular Space (PMID 32066060)
- sodium arsenite affects reactive oxygen species metabolic process, in HEK293 Cells (PMID 33360347)
- sodium arsenite affects reactive oxygen species metabolic process, in Epithelial Cells, Cell Line, Tumor, Intracellular Space (PMID 32474354)
- sodium arsenite affects reactive oxygen species metabolic process, in Fetus, Hepatocytes, Cell Line (PMID 32593899)
- sodium arsenite affects reactive oxygen species metabolic process, in Lung, Cell Line, Tumor (PMID 34861471)
- sodium arsenite affects reactive oxygen species metabolic process, in Bronchi, Epithelial Cells, Cell Line, Transformed (PMID 34758851)
- sodium arsenite affects reactive oxygen species metabolic process, in HeLa Cells, Intracellular Space (PMID 35298964)
- [sodium arsenite affects reactive oxygen species metabolic process] which results in increased abundance of Reactive Oxygen Species, in HEK293 Cells, Intracellular Space (PMID 26537450)
- [sodium arsenite affects reactive oxygen species metabolic process] which results in increased abundance of Reactive Oxygen Species, in Liver, Cell Line, Intracellular Space (PMID 32506763)
- [sodium arsenite affects reactive oxygen species metabolic process] which results in increased abundance of Reactive Oxygen Species, in HaCaT Cells, Intracellular Space (PMID 31004932, 31139082)
- [sodium arsenite affects reactive oxygen species metabolic process] which results in increased abundance of Reactive Oxygen Species, in Hepatocytes, Cell Line, Intracellular Space (PMID 32066060)
- [sodium arsenite affects reactive oxygen species metabolic process] which results in increased abundance of Reactive Oxygen Species, in HEK293 Cells (PMID 33360347)
- [sodium arsenite affects reactive oxygen species metabolic process] which results in increased abundance of Reactive Oxygen Species, in Epithelial Cells, Cell Line, Tumor, Intracellular Space (PMID 32474354)
- [sodium arsenite affects reactive oxygen species metabolic process] which results in increased abundance of Reactive Oxygen Species, in Fetus, Hepatocytes, Cell Line (PMID 32593899)
- [sodium arsenite affects reactive oxygen species metabolic process] which results in increased abundance of Reactive Oxygen Species, in Lung, Cell Line, Tumor (PMID 34861471)
- [sodium arsenite affects reactive oxygen species metabolic process] which results in increased abundance of Reactive Oxygen Species, in Bronchi, Epithelial Cells, Cell Line, Transformed (PMID 34758851)
- [sodium arsenite affects reactive oxygen species metabolic process] which results in increased abundance of Reactive Oxygen Species, in HeLa Cells, Intracellular Space (PMID 35298964)
- [sodium arsenite results in increased abundance of Arsenic] inhibits the reaction [[Tetradecanoylphorbol Acetate results in increased reactive oxygen species metabolic process] which results in increased abundance of Reactive Oxygen Species], in Neutrophils (PMID 33063558)
- [sodium arsenite results in increased abundance of Arsenic] which affects reactive oxygen species metabolic process, in Bronchi, Epithelial Cells, Cell Line, Transformed, Intracellular Space (PMID 32006662)
- [sodium arsenite results in increased abundance of Arsenic] which affects reactive oxygen species metabolic process, in Bronchi, Epithelial Cells, Cell Line, Transformed, Mitochondria (PMID 32006662)
- [sodium arsenite results in increased abundance of Arsenic] which affects reactive oxygen species metabolic process, in Hep G2 Cells, Intracellular Space (PMID 33497711)
- [[sodium arsenite results in increased abundance of Arsenic] which affects reactive oxygen species metabolic process] which results in decreased abundance of Reactive Oxygen Species, in Hep G2 Cells, Intracellular Space (PMID 33497711)
- [[sodium arsenite results in increased abundance of Arsenic] which affects reactive oxygen species metabolic process] which results in increased abundance of Reactive Oxygen Species, in Bronchi, Epithelial Cells, Cell Line, Transformed, Intracellular Space (PMID 32006662)
- [[sodium arsenite results in increased abundance of Arsenic] which affects reactive oxygen species metabolic process] which results in increased abundance of Reactive Oxygen Species, in Bronchi, Epithelial Cells, Cell Line, Transformed, Mitochondria (PMID 32006662)
- [sodium arsenite results in increased abundance of Arsenic] which results in increased reactive oxygen species metabolic process, in Kidney, Cell Line, Transformed (PMID 37879473)
- [[sodium arsenite results in increased abundance of Arsenic] which results in increased reactive oxygen species metabolic process] which results in increased abundance of Reactive Oxygen Species, in Kidney, Cell Line, Transformed (PMID 37879473)
- [sodium arsenite results in increased abundance of arsenite] which affects reactive oxygen species metabolic process, in HaCaT Cells, Intracellular Space (PMID 31781319)
- [sodium arsenite results in increased abundance of arsenite] which affects reactive oxygen species metabolic process, in U937 Cells, Mitochondria (PMID 34453993)
- [sodium arsenite results in increased abundance of arsenite] which affects reactive oxygen species metabolic process, in U937 Cells, Intracellular Space (PMID 34453993)
- [[sodium arsenite results in increased abundance of arsenite] which affects reactive oxygen species metabolic process] which results in decreased abundance of Reactive Oxygen Species, in U937 Cells, Mitochondria (PMID 34453993)
- [[sodium arsenite results in increased abundance of arsenite] which affects reactive oxygen species metabolic process] which results in increased abundance of Reactive Oxygen Species, in HaCaT Cells, Intracellular Space (PMID 31781319)
- [[sodium arsenite results in increased abundance of arsenite] which affects reactive oxygen species metabolic process] which results in increased abundance of Reactive Oxygen Species, in U937 Cells, Intracellular Space (PMID 34453993)
- [[sodium arsenite results in increased abundance of arsenite] which affects reactive oxygen species metabolic process] which results in increased abundance of Reactive Oxygen Species, in U937 Cells, Mitochondria (PMID 34453993)
- [sodium arsenite results in increased abundance of arsenite] which results in increased reactive oxygen species metabolic process, in Urinary Bladder, Epithelial Cells, Cell Line, Transformed (PMID 38630284)
- [[sodium arsenite results in increased abundance of arsenite] which results in increased reactive oxygen species metabolic process] which results in increased abundance of Reactive Oxygen Species, in Urinary Bladder, Epithelial Cells, Cell Line, Transformed (PMID 38630284)
- sodium arsenite results in increased reactive oxygen species metabolic process, in Liver, Cell Line, Transformed (PMID 24188932)
- sodium arsenite results in increased reactive oxygen species metabolic process, in Urothelium, Cell Line (PMID 24570342)
- sodium arsenite results in increased reactive oxygen species metabolic process, in Embryonic Structures, Kidney, Cell Line (PMID 24412756)
- sodium arsenite results in increased reactive oxygen species metabolic process, in HaCaT Cells (PMID 26409248)
- sodium arsenite results in increased reactive oxygen species metabolic process, in Hepatic Stellate Cells, Cell Line, Transformed (PMID 37968493)
- [sodium arsenite results in increased reactive oxygen species metabolic process] which results in decreased abundance of Superoxides, in HaCaT Cells, Cell Line, Transformed (PMID 26409248)
- [sodium arsenite results in increased reactive oxygen species metabolic process] which results in increased abundance of Hydrogen Peroxide, in HaCaT Cells (PMID 26409248)
- [sodium arsenite results in increased reactive oxygen species metabolic process] which results in increased abundance of Reactive Oxygen Species, in Hepatic Stellate Cells, Cell Line, Transformed, Intracellular Space (PMID 37968493)
- [sodium arsenite results in increased reactive oxygen species metabolic process] which results in increased abundance of Superoxides, in HaCaT Cells (PMID 26409248)
- sodium arsenite affects regulation of alternative mRNA splicing, via spliceosome, in HCT116 Cells (PMID 24865968)
- [sodium arsenite results in increased abundance of Arsenic] which affects regulation of alternative mRNA splicing, via spliceosome, in HaCaT Cells (PMID 35072517)
- sodium arsenite affects regulation of cell cycle, in CD8-Positive T-Lymphocytes, Cells, Cultured (PMID 16275621)
- sodium arsenite results in increased regulation of cell cycle, in Urothelium, Cell Line, Transformed (PMID 23994116)
- [sodium arsenite co-treated with monomethylarsonic acid co-treated with Cacodylic Acid] affects regulation of cell growth, in Urinary Bladder, Epithelial Cells, Cells, Cultured (PMID 23192986)
- protocatechualdehyde inhibits the reaction [sodium arsenite results in increased regulation of cell shape], in Erythrocytes (PMID 29732668)
- sodium arsenite results in decreased regulation of cell shape, in Lung, Epithelial Cells, Cell Line (PMID 32599262)
- sodium arsenite results in increased regulation of cell shape, in Erythrocytes (PMID 29732668)
- Cycloheximide inhibits the reaction [sodium arsenite affects regulation of cellular response to stress], in CHO Cells (PMID 9113384)
- sodium arsenite affects regulation of cellular response to stress, in CHO Cells (PMID 9113384)
- epigallocatechin gallate inhibits the reaction [sodium arsenite affects regulation of histone H3-K27 acetylation], in Kidney, Cell Line, Tumor (PMID 38146662)
- sodium arsenite affects regulation of histone H3-K27 acetylation, in Kidney, Cell Line, Tumor (PMID 38146662)
- epigallocatechin gallate inhibits the reaction [sodium arsenite affects regulation of histone H3-K27 methylation], in Kidney, Cell Line, Tumor (PMID 38146662)
- sodium arsenite affects regulation of histone H3-K27 methylation, in Kidney, Cell Line, Tumor (PMID 38146662)
- Acetylcysteine inhibits the reaction [[Cadmium Chloride co-treated with sodium arsenite] affects regulation of hypoxia-inducible factor-1alpha signaling pathway], in Trophoblasts, Cell Line, Tumor (PMID 29408318)
- [Cadmium Chloride co-treated with sodium arsenite] affects regulation of hypoxia-inducible factor-1alpha signaling pathway, in Trophoblasts, Cell Line, Tumor (PMID 29408318)
- Acetylcysteine inhibits the reaction [sodium arsenite affects regulation of MAPK cascade], in Kidney Tubules, Proximal, Epithelial Cells, Cell Line (PMID 24961358)
- sodium arsenite affects regulation of MAPK cascade, in Kidney Tubules, Proximal, Epithelial Cells, Cell Line (PMID 24961358)
- tetramethylpyrazine inhibits the reaction [sodium arsenite affects regulation of MAPK cascade], in Kidney Tubules, Proximal, Epithelial Cells, Cell Line (PMID 24961358)
- 2-tert-butylhydroquinone inhibits the reaction [sodium arsenite affects regulation of mitochondrial membrane potential], in Epithelial Cells, Cell Line (PMID 26878773)
- 3-(4-methylphenylsulfonyl)-2-propenenitrile affects the reaction [sodium arsenite affects regulation of mitochondrial membrane potential], in HeLa Cells, Mitochondria (PMID 35298964)
- Acetylcysteine inhibits the reaction [sodium arsenite affects regulation of mitochondrial membrane potential], in Hepatocytes, Cell Line (PMID 19536524)
- Buthionine Sulfoximine promotes the reaction [sodium arsenite affects regulation of mitochondrial membrane potential], in HeLa Cells, Mitochondria (PMID 35298964)
- [delphinidin results in increased susceptibility to sodium arsenite] which affects regulation of mitochondrial membrane potential, in HL-60 Cells (PMID 30125548)
- [Lapatinib co-treated with sodium arsenite] affects regulation of mitochondrial membrane potential, in Urothelium, Cell Line, Transformed, Mitochondria (PMID 32890875)
- MIR21 affects the reaction [sodium arsenite affects regulation of mitochondrial membrane potential], in HeLa Cells, Mitochondria (PMID 35298964)
- sodium arsenite affects regulation of mitochondrial membrane potential, in Hepatocytes, Cell Line (PMID 19536524)
- sodium arsenite affects regulation of mitochondrial membrane potential, in Epithelial Cells, Cell Line (PMID 26878773)
- sodium arsenite affects regulation of mitochondrial membrane potential, in HeLa Cells (PMID 29479036)
- sodium arsenite affects regulation of mitochondrial membrane potential, in U937 Cells, Mitochondria (PMID 31647942)
- sodium arsenite affects regulation of mitochondrial membrane potential, in Astrocytes, Cell Line, Tumor, Mitochondria (PMID 33256086)
- sodium arsenite affects regulation of mitochondrial membrane potential, in Lung, Cell Line, Tumor, Mitochondria (PMID 36958258)
- sodium arsenite affects regulation of mitochondrial membrane potential, in HeLa Cells, Mitochondria (PMID 35298964)
- sodium arsenite results in decreased regulation of mitochondrial membrane potential, in Lung, Cell Line, Tumor, Mitochondria (PMID 34861471)
- [sodium arsenite results in increased abundance of Arsenic] which affects regulation of mitochondrial membrane potential, in Bronchi, Epithelial Cells, Cell Line, Transformed, Mitochondria (PMID 32006662)
- [TNF protein co-treated with sodium arsenite] affects regulation of mitochondrial membrane potential, in HeLa Cells (PMID 29479036)
- sodium arsenite affects regulation of mitotic cell cycle, in HCT116 Cells (PMID 16338954)
- sodium arsenite affects regulation of mitotic cell cycle, in Bronchi, Epithelial Cells, Cell Line, Transformed (PMID 33261869)
- sodium arsenite affects regulation of mitotic cell cycle phase transition, in Kidney Cortex, Kidney Tubules, Proximal, Epithelial Cells, Cell Line (PMID 31120745)
- DDX3X protein mutant form inhibits the reaction [[sodium arsenite affects the activity of DDX3X protein] which affects regulation of mRNA binding], in HEK293 Cells (PMID 27058758)
- [sodium arsenite affects the activity of DDX3X protein] which affects regulation of mRNA binding, in HEK293 Cells (PMID 27058758)
- sodium arsenite affects regulation of phosphatidylinositol 3-kinase signaling, in Prostate, Epithelial Cells, Cell Line (PMID 24431212)
- sodium arsenite affects regulation of phosphatidylinositol 3-kinase signaling, in Stem Cells, Cell Line (PMID 24431212)
- sodium arsenite affects regulation of protein kinase B signaling, in Prostate, Epithelial Cells, Cell Line (PMID 24431212)
- sodium arsenite affects regulation of protein kinase B signaling, in Stem Cells, Cell Line (PMID 24431212)
- sodium arsenite affects regulation of reactive oxygen species biosynthetic process, in Liver, Hepatocytes, Cell Line (PMID 32301004)
